# C1c-C1y:X+*-*+O2x:C6a+X-C1z+X; C6a-C1z:O6a+*+*-*+X+X:C1c+O6a-C1y+O2x; O6a-O2x:*-C1y:C6a-C1z; X-X:C1c+*-*+C1z:*-*
KEGG reaction class RC03028 (atom-type changes at the reaction centre, the different atoms and the matched atoms)

## Substrate-product pairs
* TCE epoxide / Dichloroacetate

## Reactions
* TCE epoxide <=> Dichloroacetate (R09143)

## Pathways
* Chloroalkane and chloroalkene degradation (rn00625)
* Microbial metabolism in diverse environments (rn01120)
